Possible Homo sapiens genes, matched automatically to the figure's text: SMPD1, SGMS1, SGMS2, SMPD2, SMPD3, CERK, ENPP2, CERS6, CERS2, CERS3, CERS1, CERS4, CERS5, MAG, NAAA, ASAH1, LPA, SPHK1, SGPP1, SGPP2, SPHK2, LPAR1, LPAR3, LPAR5, LPAR6, LPAR2, S1PR1, CD68, CD163, CD14

Caption: A partly hypothetical model describing the characteristic shifts of balance within the sphingomyelin/salvage pathway attributed to immune low and immune high tumor subtypes/subgroups of patients. The scheme shows the interconnected network of the sphingolipid mediators and the corresponding sphingolipid-modifying enzymes; those genes that are upregulated in either subgroup () are highlighted in red. Furthermore shown is a schematic illustration of cellular interplay at the tumor site. The model consolidates cumulative data from the correlation analysis and unsupervised hierarchical clustering for sphingolipid/lysophosphatidate/immune-associated genes, clustering-based patient stratification and comparative analysis of gene expression data sets, expression profiles of genes composing the sphingolipid/lysophosphatidate/immune-associated signature in ovarian cancer cell lines, and integrative analysis of the expression patterns across transcriptomic data sets. SPC, sphingosylphosphorylcholine; LPC, lysophosphatidylcholine. (For interpretation of the references to color in this figure legend, the reader is referred to the web version of this article.)
Paper: Interrelations of Sphingolipid and Lysophosphatidate Signaling with Immune System in Ovarian Cancer. Anastasia Meshcheryakova, et al. Comput Struct Biotechnol J. 2019;17:537-560. PMC6479272, Fig. 13
Pathway figure: Partly hypothetical model describing the characteristic shifts of balance within the sphingomyelin/salvage pathway attributed to immune low and immune high tumor subtypes/subgroups of patients
